EC 2.6.1.13: ornithine aminotransferase (BRENDA) (part 3 of 5)
Reaction: L-ornithine + a 2-oxo carboxylate = L-glutamate 5-semialdehyde + an L-amino acid

KM (continued):
- 6.5 mM for L-ornithine (pH 8.0, 25°C, recombinant wild-type enzyme, 60 nM enzyme); Homo sapiens [Montioli 2017]
- 6.5 mM for L-ornithine (recombinant wild-type enzyme, pH 8.0, 25°C); Homo sapiens [Montioli 2019]
- 6.7 mM for glyoxylate (pH 7.1, 37°C); Rattus norvegicus [Strecker 1965]
- 6.9 mM for L-ornithine (pH 8.0, 15°C, recombinant mutant R217A, 0.001 mM enzyme); Homo sapiens [Montioli 2017]
- 6.9 mM for L-ornithine (pH 8.0, 37°C, recombinant wild-type enzyme); Toxoplasma gondii [Astegno 2017]
- 7 mM for L-ornithine (pH 8.0, 15°C, recombinant wild-type enzyme, 0.001 mM enzyme); Homo sapiens [Montioli 2017]
- 7.4 mM for acetylornithine (pH 8.0, 37°C, recombinant wild-type enzyme); Toxoplasma gondii [Astegno 2017]
- 7.5 mM for L-ornithine (pH and temperature not specified in the publication, liver enzyme); Salmo trutta [Ginguay 2017]
- 8.97 mM for L-ornithine (assay based on detection of L-glutamate, pH 8.0, 37°C); Homo sapiens [Juncosa 2013]
- 87 mM for L-ornithine (salt stress conditions); Arabidopsis thaliana [Roosens 1998]
- 91 mM for L-ornithine (normal conditions); Arabidopsis thaliana [Roosens 1998]

kcat:
- 0.0333 s-1 for 2-oxoglutarate; Manduca sexta [Rosenthal 1990]
- 0.0333 s-1 for L-ornithine; Manduca sexta [Rosenthal 1990]
- 0.37 s-1 for L-ornithine (recombinant mutant R180Tenzyme, pH 8.0, 25°C); Homo sapiens [Montioli 2019]
- 0.41 s-1 for 2-oxoglutarate (pH 8.0, 37°C, recombinant mutant V79Y); Toxoplasma gondii [Astegno 2017]
- 0.41 s-1 for 2-oxoglutarate (recombinant mutant R180T enzyme, pH 8.0, 25°C); Homo sapiens [Montioli 2019]
- 0.42 s-1 for D-ornithine (pH 8.0, 37°C, recombinant wild-type enzyme); Toxoplasma gondii [Astegno 2017]
- 2.1 s-1 for L-ornithine (pH 8.0, 37°C, recombinant wild-type enzyme); Toxoplasma gondii [Astegno 2017]
- 2.5 s-1 for acetylornithine (pH 8.0, 37°C, recombinant mutant V79Y); Toxoplasma gondii [Astegno 2017]
- 2.51 s-1 for 2-oxoglutarate (pH 8.0, 37°C, recombinant wild-type enzyme); Toxoplasma gondii [Astegno 2017]
- 20 s-1 for 2-oxoglutarate (pH 8.0, 15°C, recombinant wild-ype enzyme, 0.001 mM enzyme); Homo sapiens [Montioli 2017]
- 20.7 s-1 for 2-oxoglutarate (pH 8.0, 15°C, recombinant mutant R217A, 0.001 mM enzyme); Homo sapiens [Montioli 2017]
- 20.7 s-1 for L-ornithine (pH 8.0, 15°C, recombinant mutant R217A, 0.001 mM enzyme); Homo sapiens [Montioli 2017]
- 22.6 s-1 for L-ornithine (pH 8.0, 15°C, recombinant wild-type enzyme, 0.001 mM enzyme); Homo sapiens [Montioli 2017]
- 34.5 s-1 for L-ornithine (recombinant wild-type enzyme, pH 8.0, 25°C); Homo sapiens [Montioli 2019]
- 34.9 s-1 for L-ornithine (pH 8.0, 25°C, recombinant wild-type enzyme, 60 nM enzyme); Homo sapiens [Montioli 2017]
- 35.7 s-1 for 2-oxoglutarate (pH 8.0, 25°C, recombinant wild-ype enzyme, 60 nM enzyme); Homo sapiens [Montioli 2017]
- 35.7 s-1 for 2-oxoglutarate (recombinant wild-type enzyme, pH 8.0, 25°C); Homo sapiens [Montioli 2019]
- 38.1 s-1 for 2-oxoglutarate (pH 8.0, 25°C, recombinant mutant R217A, 60 nM enzyme); Homo sapiens [Montioli 2017]
- 38.4 s-1 for L-ornithine (pH 8.0, 25°C, recombinant mutant R217A, 60 nM enzyme); Homo sapiens [Montioli 2017]
- 4.3 s-1 for L-ornithine (pH 8.0, 37°C); Pisum sativum [Stranska 2010]
- 4.6 s-1 for acetylornithine (pH 8.0, 37°C, recombinant wild-type enzyme); Toxoplasma gondii [Astegno 2017]

kcat/KM:
- 0.0016 mM-1 s-1 for L-ornithine (recombinant mutant R180Tenzyme, pH 8.0, 25°C); Homo sapiens [Montioli 2019]
- 0.005 mM-1 s-1 for acetylornithine (pH 8.0, 37°C, recombinant mutant V79Y); Toxoplasma gondii [Astegno 2017]
- 0.036 mM-1 s-1 for 2-oxoglutarate (recombinant mutant R180T enzyme, pH 8.0, 25°C); Homo sapiens [Montioli 2019]
- 0.1 mM-1 s-1 for D-ornithine (pH 8.0, 37°C, recombinant wild-type enzyme); Toxoplasma gondii [Astegno 2017]
- 0.2867 mM-1 s-1 for L-ornithine (pH 8.0, 37°C); Pisum sativum [Stranska 2010]
- 0.304 mM-1 s-1 for L-ornithine (pH 8.0, 37°C, recombinant wild-type enzyme); Toxoplasma gondii [Astegno 2017]
- 0.62 mM-1 s-1 for acetylornithine (pH 8.0, 37°C, recombinant wild-type enzyme); Toxoplasma gondii [Astegno 2017]
- 15.9 mM-1 s-1 for 2-oxoglutarate (pH 8.0, 25°C, recombinant mutant R217A); Homo sapiens [Montioli 2017]
- 3 mM-1 s-1 for L-ornithine (pH 8.0, 15°C, recombinant mutant R217A, 0.001 mM enzyme); Homo sapiens [Montioli 2017]
- 3.2 mM-1 s-1 for L-ornithine (pH 8.0, 15°C, recombinant wild-type enzyme, 0.001 mM enzyme); Homo sapiens [Montioli 2017]
- 4.7 mM-1 s-1 for 2-oxoglutarate (pH 8.0, 15°C, recombinant mutant R217A, 0.001 mM enzyme); Homo sapiens [Montioli 2017]
- 5 mM-1 s-1 for 2-oxoglutarate (pH 8.0, 15°C, recombinant wild-ype enzyme, 0.001 mM enzyme); Homo sapiens [Montioli 2017]
- 5.3 mM-1 s-1 for L-ornithine (recombinant wild-type enzyme, pH 8.0, 25°C); Homo sapiens [Montioli 2019]
- 5.4 mM-1 s-1 for L-ornithine (pH 8.0, 25°C, recombinant wild-type enzyme); Homo sapiens [Montioli 2017]
- 5.5 mM-1 s-1 for L-ornithine (wild-type with PfTrx, pH 7.4, 37°C); Plasmodium falciparum [Jortzik 2010]
- 6.1 mM-1 s-1 for L-ornithine (wild-type, pH 7.4, 37°C); Plasmodium falciparum [Jortzik 2010]
- 6.6 mM-1 s-1 for 2-oxoglutarate (recombinant wild-type enzyme, pH 8.0, 25°C); Homo sapiens [Montioli 2019]
- 7.321 mM-1 s-1 for 2-oxoglutarate (pH 8.0, 37°C, recombinant mutant V79Y); Toxoplasma gondii [Astegno 2017]
- 7.5 mM-1 s-1 for L-ornithine (pH 8.0, 25°C, recombinant mutant R217A); Homo sapiens [Montioli 2017]
- 7.7 mM-1 s-1 for L-ornithine (wild-type with PfGrx, pH 7.4, 37°C); Plasmodium falciparum [Jortzik 2010]
- 8.097 mM-1 s-1 for 2-oxoglutarate (pH 8.0, 37°C, recombinant wild-type enzyme); Toxoplasma gondii [Astegno 2017]
- 9.2 mM-1 s-1 for 2-oxoglutarate (pH 8.0, 25°C, recombinant wild-type enzyme); Homo sapiens [Montioli 2017]

Specific activity:
- Vmax in rat brain mitochondrial fraction is 0.565 nmol/min, in absence of pyridoxal 5'-phosphate; Rattus norvegicus [Ravi Kumar 2009]
- Vmax in rat brain mitochondrial fraction is 1.57 nmol/min, in presence of 0.05 mM pyridoxal 5'-phosphate; Rattus norvegicus [Ravi Kumar 2009]
- 0.00000055 µmol/min/mg (pH and temperature not specified in the publication, partially purified liver enzyme); Salmo trutta [Ginguay 2017]
- 0.0000183 µmol/min/mg (pH and temperature not specified in the publication, brain enzyme); Mus musculus [Ginguay 2017]
- 0.00018 µmol/min/mg (pH and temperature not specified in the publication, liver enzyme); Mus musculus [Ginguay 2017]
- 0.000184 µmol/min/mg (healthy patients); Homo sapiens [Heinanen 1998]
- 0.00024 µmol/min/mg (DELTA1-pyrroline-5-carboxylate is formed per mg enzyme per minute in lysates from platelets, without cofactor pyridoxal 5'-phosphate, in 50 mM Tris-HCl, pH 8.0); Homo sapiens [Ravikumar 2008]
- 0.00024 µmol/min/mg (DELTA1-pyrroline-5-carboxylate is formed per mg enzyme per minute in lysates from white blood cells, without cofactor pyridoxal 5'-phosphate, in 50 mM Tris-HCl, pH 8.0); Homo sapiens [Ravikumar 2008]
- 0.00042 µmol/min/mg (pH and temperature not specified in the publication, liver isolated mitochondria); Rattus norvegicus [Ginguay 2017]
- 0.0011 µmol/min/mg (native chorionic villi); Homo sapiens [Roschinger 2000]
- 0.0011-0.0072 µmol/min/mg (fibroblast); Homo sapiens [Roschinger 2000]
- 0.00133 µmol/min/mg (DELTA1-pyrroline-5-carboxylate is formed per mg enzyme per minute in lysates from white blood cells, with 0.05 mM pyridoxal 5'-phosphate, in 50 mM Tris-HCl, pH 8.0); Homo sapiens [Ravikumar 2008]
- 0.00187 µmol/min/mg (pH and temperature not specified in the publication, brain enzyme); Oryctolagus cuniculus [Ginguay 2017]
- 0.00228 µmol/min/mg (DELTA1-pyrroline-5-carboxylate is formed per mg enzyme per minute in lysates from platelets, with 0.05 mM pyridoxal 5'-phosphate, in 50 mM Tris-HCl, pH 8.0); Homo sapiens [Ravikumar 2008]
- 0.0026-0.228 µmol/min/mg (depending on gestational age); Sus scrofa [Dekaney 2001]
- 0.00275 µmol/min/mg (pH and temperature not specified in the publication, eye iris enzyme); Homo sapiens [Ginguay 2017]
- 0.0036 µmol/min/mg (pH and temperature not specified in the publication, eye iris, enzyme from calf); Bos taurus [Ginguay 2017]
- 0.00363 µmol/min/mg (pH and temperature not specified in the publication, eye enzyme); Homo sapiens [Ginguay 2017]
- 0.0038 µmol/min/mg (pH and temperature not specified in the publication, eye iris enzyme); Oryctolagus cuniculus [Ginguay 2017]
- 0.0039 µmol/min/mg (pH and temperature not specified in the publication, eye retina, enzyme from calf); Bos taurus [Ginguay 2017]
- 0.004 µmol/min/mg (pH and temperature not specified in the publication, eye retina enzyme); Oryctolagus cuniculus [Ginguay 2017]
- 0.0051 µmol/min/mg (pH and temperature not specified in the publication, eye iris enzyme); Rattus norvegicus [Ginguay 2017]
- 0.0052 µmol/min/mg (cultured chorionic villi); Homo sapiens [Roschinger 2000]
- 0.0052 µmol/min/mg (muscle tissue, 35 mM L-ornithine, 5 mM 2-oxoglutarate and cofactor 0.05 mM pyridoxal 5'-phosphate in 50 mM Tris-HCl (pH-8.0)); Rattus norvegicus [Ravi Kumar 2009]
- 0.0053 µmol/min/mg (pH and temperature not specified in the publication, liver enzyme); Oryctolagus cuniculus [Ginguay 2017]
- 0.0054 µmol/min/mg (pH and temperature not specified in the publication, eye retina enzyme); Rattus norvegicus [Ginguay 2017]
- 0.00763 µmol/min/mg (pH and temperature not specified in the publication, liver enzyme); Rattus norvegicus [Ginguay 2017]
- 0.00813 µmol/min/mg (pH and temperature not specified in the publication, brain enzyme); Rattus norvegicus [Ginguay 2017]
- 0.0112 µmol/min/mg (pH and temperature not specified in the publication, kidney enzyme); Oryctolagus cuniculus [Ginguay 2017]
- 0.0153 µmol/min/mg (pH and temperature not specified in the publication, kidney enzyme); Rattus norvegicus [Ginguay 2017]
- 0.0168 µmol/min/mg (heart tissue, 35 mM L-ornithine, 5 mM 2-oxoglutarate and cofactor 0.05 mM pyridoxal 5'-phosphate in 50 mM Tris-HCl (pH-8.0)); Rattus norvegicus [Ravi Kumar 2009]
- 0.02 µmol/min/mg (brain tissue, 35 mM L-ornithine, 5 mM 2-oxoglutarate and cofactor 0.05 mM pyridoxal 5'-phosphate in 50 mM Tris-HCl (pH-8.0)); Rattus norvegicus [Ravi Kumar 2009]
- 0.0225 µmol/min/mg (spleen tissue, 35 mM L-ornithine, 5 mM 2-oxoglutarate and cofactor 0.05 mM pyridoxal 5'-phosphate in 50 mM Tris-HCl (pH-8.0)); Rattus norvegicus [Ravi Kumar 2009]
- 0.0284 µmol/min/mg (lung tissue, 35 mM L-ornithine, 5 mM 2-oxoglutarate and cofactor 0.05 mM pyridoxal 5'-phosphate in 50 mM Tris-HCl (pH-8.0)); Rattus norvegicus [Ravi Kumar 2009]
- 0.0483 µmol/min/mg (small intestine tissue, 35 mM L-ornithine, 5 mM 2-oxoglutarate and cofactor 0.05 mM pyridoxal 5'-phosphate in 50 mM Tris-HCl (pH-8.0)); Rattus norvegicus [Ravi Kumar 2009]
- 0.0721 µmol/min/mg (kidney tissue, 35 mM L-ornithine, 5 mM 2-oxoglutarate and cofactor 0.05 mM pyridoxal 5'-phosphate in 50 mM Tris-HCl (pH-8.0)); Rattus norvegicus [Ravi Kumar 2009]
- 0.1156 µmol/min/mg (liver tissue, 35 mM L-ornithine, 5 mM 2-oxoglutarate and cofactor 0.05 mM pyridoxal 5'-phosphate in 50 mM Tris-HCl (pH-8.0)); Rattus norvegicus [Ravi Kumar 2009]
- 0.12 µmol/min/mg; Rattus norvegicus [Daune 1988]
- 0.184 µmol/min/mg (healthy patients); Homo sapiens [Heinanen 1998]
- 0.184 µmol/min/mg (liver); Rattus norvegicus [Roschinger 2000]
- 0.184 µmol/min/mg (skeletal muscle); Rattus norvegicus [Roschinger 2000]
- 0.21 µmol/min/mg; Rattus norvegicus [Strecker 1965]
- 0.3 µmol/min/mg (wild-type (OAT in parasite cell extract), pH 7.4, 37°C); Plasmodium falciparum [Jortzik 2010]
- 0.55 µmol/min/mg; Staphylococcus aureus [Yasuda 1981]
- 0.67 µmol/min/mg; Lysinibacillus sphaericus [Yasuda 1981]
- 1.38 µmol/min/mg; Raphanus sativus [Hervieu 1993]
- 1.6 µmol/min/mg; Manduca sexta [Rosenthal 1990]
- 1.9 µmol/min/mg (wild-type with PfGrx, pH 7.4, 37°C); Plasmodium falciparum [Jortzik 2010]
- 16 µmol/min/mg; Rattus norvegicus [Ohura 1982]
- 19.08 µmol/min/mg; Mus musculus [Lim 1998]
- 2 µmol/min/mg (wild-type, pH 7.4, 37°C); Plasmodium falciparum [Jortzik 2010]
- 2.6 µmol/min/mg (purified recombinant His-tagged wild-type enzyme, pH 8.0, 37°C); Toxoplasma gondii [Astegno 2017]
- 20.9 µmol/min/mg (wild-type with PfTrx, pH 7.4, 37°C); Plasmodium falciparum [Jortzik 2010]
- 22 µmol/min/mg (purified recombinant enzyme, pH 8.0, 25°C); Homo sapiens [Montioli 2017]
- 3.624 µmol/min/mg (pH and temperature not specified in the publication); Pisum sativum [Ginguay 2017]
- 33 µmol/min/mg; Homo sapiens [Ohura 1982]
- 4.01 µmol/min/mg (assay based on detection of L-glutamate, pH 8.0, 37°C); Homo sapiens [Juncosa 2013]
- 5.22 µmol/min/mg (assay based on reduction of DELTA1-pyrroline-5-carboxylate, pH 8.0, 37°C); Homo sapiens [Juncosa 2013]
- 53.6 µmol/min/mg; Lysinibacillus sphaericus [Yasuda 1979]
- 76 µmol/min/mg; Bacillus sp. (in: Bacteria) [Jhee 1995]

Function:
- the presence of Val79 in the active site of TgOAT in place of Tyr, as in its human counterpart, provides the necessary room to accommodate N-acetylornithine and GABA, resembling the active site arrangement of GABA transaminases. Contribution of active site Val79 to the specificity of the TgOAT enzym. The crystal structure of TgOAT in its internal aldimine form (PDB ID 4ZLV) is used to generate a structrue model of the V79Y mutant enzyme form, molecular modelling; Toxoplasma gondii [Astegno 2017]
- evolution (ornithine aminotransferase is a highly conserved enzyme present in all prokaryotes and eukaryotes, from unicellular bacteria to multicellular animals and plants. In Triticum aestivum, three homeologous OAT genes in wheat genome are found on chromosome group 5, named as TaOAT-5AL, TaOAT-5BL, and TaOAT-5DL. The phylogenetic tree indicates that OATs share highly conserved domains between monocotyledons and eudicotyledons); Triticum aestivum [Anwar 2020]
- evolution (ornithine aminotransferase is a highly conserved enzyme present in all prokaryotes and eukaryotes, from unicellular bacteria to multicellular animals and plants. In Triticum aestivum, three homeologous OAT genes in wheat genome are found on chromosome group 5, named as TaOAT-5AL, TaOAT-5BL, and TaOAT-5DL. Two transcript variants of TaOAT-5AL are revealed, named TaOAT-5AL-1 and TaOAT-5AL-2 and characterized by 1497 bp and 1287 bp in cDNA length, respectively. Compared to TaOAT-5AL-2, TaOAT-5AL-1 contains an additional 120-bp insertion encompassing an in-frame stop codon, which resulted in a premature protein. The additional insertion is genotypically confirmed by sequencing results from six cultivars. The phylogenetic tree indicates that OATs share highly conserved domains between monocotyledons and eudicotyledons); Triticum aestivum [Anwar 2020]
- malfunction (a deficit in ornithine aminotransferase (OAT) is associated with gyrate atrophy, a rare autosomal recessive disorder causing progressive blindness and chorioretinal degeneration); Homo sapiens [Montioli 2017]
- malfunction (deltaOAT and proline dehydrogenases (ProDH1 and ProDH2) are involved in the defence against non-host pathogens. Mutants for these genes compromise non-host resistance and show a decrease in non-host pathogen-induced reactive oxygen species); Arabidopsis thaliana [Senthil-Kumar 2012]
- malfunction (deltaOAT and proline dehydrogenases (ProDH1 and ProDH2) are involved in the defence against non-host pathogens. Silencing of these genes in Nicotina benthamiana delays occurrence of hypersensitive response and favours non-host pathogen growth); Nicotiana benthamiana [Senthil-Kumar 2012]
- malfunction (mutation of Val79 to Tyr results in a change of substrate preference between GABA, N-acetylornithine and L-ornithine, suggesting a key role of Val79 in defining substrate specificity); Toxoplasma gondii [Astegno 2017]
- malfunction (overexpression of OAT promotes the growth and metastasis of A-549 lung cancer cells, and overexpression of OAT also promotes the epithelial-mesenchymal transition (EMT) of OAT-overexpressing A549 cells. Knockdown of OAT inhibits the proliferation and metastasis of H-1299 cells); Homo sapiens [Liu 2019]
- malfunction (selective inhibition of hOAT has been shown to effectively suppress hepatocellular carcinoma (HCC) tumor growth in vivo); Homo sapiens [Zhu 2020]
- malfunction (the R180T variant of delta-ornithine aminotransferase is associated with gyrate atrophy. Ornithine delta-aminotransferase deficiency is responsible for gyrate atrophy (GA), an autosomal recessive disorder causing a progressive degeneration of the choroid and retina epithelium leading to blindness in young adults); Homo sapiens [Montioli 2019]
- malfunction (the influence of OAT activity in a model of septic shock induced by intraperitoneal injection of lipopolysaccharide in wild-type and transgenic mice overexpressing OAT in the liver, kidney and intestine is analysed. OAT overexpression has only limited metabolic consequences, most probably because of compensatory mechanisms ensuring amino acid homeostasis. OAT overexpression brings a metabolic advantage in the response to stress. Results show an inhibition of OAT activity and expression in the liver following LPS treatment); Homo sapiens [Ventura 2010]
- malfunction (toxic effect of elevated intraocular concentrations of ornithine and its metabolites in excess, such as spermine, on the retinal pigment epithelial cells, together with Pro deficiency in the choroid and retina); Homo sapiens [Ginguay 2017]
- malfunction (transgenic plants overexpressing TaOAT show enhanced tolerance to drought stress by increasing proline accumulation. In addition, salt tolerance of the transgenic plants is also enhanced); Triticum aestivum [Anwar 2020]
- malfunction (transgenic plants overexpressing TaOAT show enhanced tolerance to drought stress by increasing proline accumulation. In addition, salt tolerance of the transgenic plants is also enhanced. The TaOAT-5AL-1 gene transcript variant contains in-frame stop codon that causes the incomplete translation of protein); Triticum aestivum [Anwar 2020]
- metabolism (OAT plays a different role in arginine, ornithine and proline metabolism depending on the tissue and their physiological needs); Rattus norvegicus [Ravi Kumar 2009]
- metabolism (catalyzes step 5 in the ornithine fermentation pathway); Acetoanaerobium sticklandii [Fonknechten 2009]
- metabolism (the PLP-dependent enzyme is involved in the interconversion of ornithine and glutamyl-5-semialdehyde (GSA)); Triticum aestivum [Anwar 2020]
- metabolism (the expression of the genes involved in the arginine operon (argCJBDFGH) for the control of the L-ornithine biosynthesis pathway that is regulated through the binding of ArgR to the so-called ARG operator sites preceding those relevant target genes); Corynebacterium glutamicum [Hao 2016]
- metabolism (the ornithine delta-transaminase, OAT, stands at the crossroads of several metabolic pathways. The role of enzyme OAT in ornithine fluxes, overview); Pisum sativum, Vigna aconitifolia, Geukensia demissa, Homo sapiens, Mus musculus, Rattus norvegicus, Plasmodium falciparum, Bos taurus, Oryctolagus cuniculus, Salmo trutta [Ginguay 2017]
- physiological function (deltaOAT is involved in effector-triggered immunity (ETI) and plays a critical role in inducing early oxidative burst and other defence pathways in plants, conceivably by accumulating P5C in mitochondria); Arabidopsis thaliana, Nicotiana benthamiana [Senthil-Kumar 2012]
- physiological function (enzyme is implicated in salt tolerance in higher plants, enzyme is implicated in proline biosynthesis and accumulation via pyrroline-5-carboxylate); Cucurbita pepo, Oryza sativa, Pisum sativum, Vigna aconitifolia [Stranska 2008]
- physiological function (enzyme is implicated in salt tolerance in higher plants, enzyme is implicated in proline biosynthesis and accumulation via pyrroline-5-carboxylate, OAT is essential for nitrogen recycling from arginine but not for the stress-induced proline accumulation, OAT probably links the degradation pathways for arginine and proline); Arabidopsis thaliana [Stranska 2008]
- physiological function (human ornithine aminotransferase (hOAT), a pyridoxal 5'-phosphate-dependent enzyme, plays a critical role in the progression of hepatocellular carcinoma (HCC) and in the metabolic reprograming of HCC via proline and glutamine metabolic pathways); Homo sapiens [Zhu 2020]
- physiological function (in the presence of arginine, Mycobacterium tuberculosis upregulates a gene cluster which includes ornithine aminotransferase (rocD) and Rv2323c, a gene of up to now unknown function. In Mycobacterium tuberculosis, arginine is not only used as nitrogen source but also as carbon source for the formation of amino acids, in particular of proline. RocD is naturally deleted in Mycobacterium tuberculosis, but not in non-tuberculous mycobacteria. Mycobacterium tuberculosis lacking gene Rv2323c shows a growth defect on arginine, does not produce proline from arginine, and incorporates less nitrogen derived from arginine in its core nitrogen metabolism); Mycobacterium tuberculosis [Hampel 2015]
- physiological function (increased OAT activity and ornithine concentration can impact the supply of substrates for proline synthesis); Anacardium occidentale [da Rocha 2012]
- physiological function (ornithine aminotransferase (OAT) promotes the proliferation, invasion, and migration, inhibits the apoptosis, and alters cell cycle of non-small cell lung cancer cells (NSCLC cells). Also the involvement of OAT-miR-21-glycogen synthase kinase-3beta signaling in the functional role of OAT in NSCLC is revealed. Glycogen synthase kinase-3beta (GSK-3beta) is a direct target of miR-21 in NSCLC); Homo sapiens [Liu 2019]
- physiological function (ornithine delta-aminotransferase (OAT) is a pyridoxal 5'-phosphate (PLP)-dependent enzyme that catalyzes the delta-transamination of L-ornithine and 2-oxoglutarate to glutamic-gamma-semialdehyde (GSA) and L-glutamate in the mitochondrial matrix. GSA then spontaneously cyclizes forming pirroline-5-carboxylate (P5C), a proline precursor); Homo sapiens [Montioli 2017]
- physiological function (ornithine-delta-aminotransferase OAT is essential for Xenopus embryonic development, and overexpression of OAT produces a ventralized phenotype characterized by a small head, lack of axial structure, and defective expression of neural developmental markers. Substitution of both Arg 180 and Leu 402 abrogates both OAT enzymatic activity and ability to modulate the developmental phenotype. Neurogenesis is inhibited by OAT during Xenopus embryonic development); Xenopus laevis [Peng 2015]
- physiological function (the Corynebacterium glutamicum ornithine acetyltransferase (OATase) ArgJ strongly influences the production of L-ornithine by OAT in Corynebacterium glutamicum); Corynebacterium glutamicum [Hao 2016]
- physiological function (the enzyme from Toxoplasma gondii does not show a specific ornithine aminotransferase activity like its human homologue, but exhibits both N-acetylornithine and ?-aminobutyric acid (GABA) transaminase activity in vitro, suggesting a role in both arginine and GABA metabolism in vivo); Toxoplasma gondii [Astegno 2017]
- physiological function (the enzyme plays a role in proline biosynthesis through interactions with genes, such as delta 1-pyrroline-5-carboxylate synthetase (P5CS) and pyrroline-5-carboxylate reductase (P5CR), involved in the proline metabolic pathway, protein-protein interactions analysis, overview. Promoter analysis exposes the presence of several stress responsive elements, implying their involvement in stress regulation. Potential role of TaOAT genes during floret development. TaOATs genes are involved in proline synthesis and nitrogen remobilization because they interact with genes related to proline biosynthesis enzymes and arginine catabolism. The high expression observed in the stamen and low expression observed at the anthesis stage suggest that TaOATs are likely to be involved in anther dehiscence); Triticum aestivum [Anwar 2020]

Expression:
- up-regulated (TaOAT is highly induced in the wheat plants exposed to drought or salt stress condition, through exogenous PEG and NaCl. Upregulated expression of TaOATs is observed in stamens and at the heading stage); Triticum aestivum [Anwar 2020]
- up-regulated (TaOAT is highly induced in the wheat plants exposed to drought or salt stress condition, through exogenous PEG and NaCl. Upregulated expression of TaOATs is observed in stamens and at the heading stage. TaOAT-5BL is greatly upregulated in the transgenic plants as compared to wild-type plants in response to salt stress condition); Triticum aestivum [Anwar 2020]
- up-regulated (delta OAT and proline dehydrogenases are induced upon non-host pathogen infection); Nicotiana benthamiana [Senthil-Kumar 2012]
- up-regulated (deltaOAT and proline dehydrogenases are induced upon non-host pathogen infection); Arabidopsis thaliana [Senthil-Kumar 2012]
- up-regulated (the enzyme is upregulated in non-small cell lung cancer cells); Homo sapiens [Liu 2019]

References:
[Strecker 1965] Strecker, H.J. Purification and properties of rat liver ornithine DELTA-transaminase (1965), J. Biol. Chem., 240, 1225-1230.
[Yasuda 1979] Yasuda, M.; Misono, H.; Soda, K.; Yonaha, K.; Toyama, S. Purification and crystallization of L-ornithine:alpha-ketoglutarate delta-aminotransferase from Bacillus sphaericus (1979), FEBS Lett., 105, 209-212.
[Hervieu 1993] Hervieu, F.; Le Dily, F.; Le Saos, J.; Billard, J.P.; Huault, C. Inhibition of plant ornithine aminotransferase by gabaculine and 4-amino-5-hexynoic acid (1993), Phytochemistry, 34, 1231-1234.
[Daune 1988] Daune, G.; Gerhart, F.; Seiler, N. 5-Fluoromethylornithine, an irreversible and specific inhibitor of L-ornithine:2-oxo-acid aminotransferase (1988), Biochem. J., 253, 481-488.
[Rosenthal 1990] Rosenthal, G.A.; Dahlman, D.L. Interaction of L-canaline with ornithine aminotransferase of the tobacco hornworm, Manduca sexta (Sphingidae) (1990), J. Biol. Chem., 265, 868-873.
[Yasuda 1981] Yasuda, M.; Tanizawa, K.; Misono, H.; Toyama, S.; Soda, K. Properties of crystalline L-ornithine: alpha-ketoglutarate delta-aminotransferase from Bacillus sphaericus (1981), J. Bacteriol., 148, 43-50.
[Ohura 1982] Ohura, T.; Kominami, E.; Tada, K.; Katunuma, N. Crystallization and properties of human liver ornithine aminotransferase (1982), J. Biochem., 92, 1785-1792.
[Dekaney 2001] Dekaney, C.M.; Wu, G.; Jaeger, L.A. Ornithine aminotransferase messenger RNA expression and enzymatic activity in fetal porcine intestine (2001), Pediatr. Res., 50, 104-109.
[Heinanen 1998] Heinanen, K.; Nanto-Salonen, K.; Leino, L.; Pulkki, K.; Heinonen, O.; Valle, D.; Simell, O. Gyrate atrophy of the choroid and retina: lymphocyte ornithine-d-aminotransferase activity in different mutations and carriers (1998), Pediatr. Res., 44, 381-385.
[Jhee 1995] Jhee, K.H.; Yoshimura, T.; Esaki, N.; Yonaha, K.; Soda, K. Thermostable ornithine aminotransferase from Bacillus sp. YM-2: purification and characterization (1995), J. Biochem., 118, 101-108.
[Lim 1998] Lim, S.N.; Rho, H.W.; Park, J.W.; Jhee, E.C.; Kim, J.S.; Kim, H.R. A variant of ornithine aminotransferase from mouse small intestine (1998), Exp. Mol. Med., 30, 131-135.
[Roosens 1998] Roosens, N.H.C.J.; Thu, T.T.; Iskandar, H.M.; Jacobs, M. Isolation of the ornithine-d-aminotransferase cDNA and effect of salt stress on its expression in Arabidopsis thaliana (1998), Plant Physiol., 117, 263-271.
[Roschinger 2000] Roschinger, W.; Endres, W.; Shin, Y.S. Characteristics of L-ornithine: 2-oxoacid aminotransferase and potential prenatal diagnosis of gyrate atrophy of the choroid and retina by first trimester chorionic villus sampling (2000), Clin. Chim. Acta, 296, 91-100.
[Ravikumar 2008] Ravikumar, H.; Devaraju, K.; Shetty, K. Effect of pH on spectral characteristics of P5C-ninhydrin derivative: Application in the assay of ornithine amino transferase activity from tissue lysate (2008), Indian J. Clin. Biochem., 23, 117-122.
[Ravi Kumar 2009] Ravi Kumar, H.; Ananda, S.; Devaraju, K.; Prakash, B.; Sampath Kumar, S.; Suresh Babu, S.; Ramachandraswamy, N.; Puttaraju, H. A sensitive assay for ornithine amino transferase in rat brain mitochondria by ninhydrin method (2009), Indian J. Clin. Biochem., 24, 275-279.
[Fonknechten 2009] Fonknechten, N.; Perret, A.; Perchat, N.; Tricot, S.; Lechaplais, C.; Vallenet, D.; Vergne, C.; Zaparucha, A.; Le Paslier, D.; Weissenbach, J.; Salanoubat, M. A conserved gene cluster rules anaerobic oxidative degradation of L-ornithine (2009), J. Bacteriol., 191, 3162-3167.
[Stranska 2008] Stranska, J.; Kopecny, D.; Tylichova, M.; Snegaroff, J.; Sebela, M. Ornithine delta-aminotransferase: An enzyme implicated in salt tolerance in higher plants (2008), Plant Signal. Behav., 3, 929-935.
[Ventura 2010] Ventura, G.; Moinard, C.; Segaud, F.; Le Plenier, S.; Cynober, L.; De Bandt, J.P. Adaptative response of nitrogen metabolism in early endotoxemia: role of ornithine aminotransferase (2010), Amino Acids, 39, 1417-1426.
[Stranska 2010] Stranska, J.; Tylichova, M.; Kopecny, D.; Snegaroff, J.; Sebela, M. Biochemical characterization of pea ornithine-delta-aminotransferase: substrate specificity and inhibition by di- and polyamines (2010), Biochimie, 92, 940-948.
[Jortzik 2010] Jortzik, E.; Fritz-Wolf, K.; Sturm, N.; Hipp, M.; Rahlfs, S.; Becker, K. Redox regulation of Plasmodium falciparum ornithine delta-aminotransferase (2010), J. Mol. Biol., 402, 445-459.
[da Rocha 2012] da Rocha, I.M.; Vitorello, V.A.; Silva, J.S.; Ferreira-Silva, S.L.; Viegas, R.A.; Silva, E.N.; Silveira, J.A. Exogenous ornithine is an effective precursor and the ?-ornithine amino transferase pathway contributes to proline accumulation under high N recycling in salt-stressed cashew leaves (2012), J. Plant Physiol., 169, 41-49.
[Senthil-Kumar 2012] Senthil-Kumar, M.; Mysore, K.S. Ornithine-delta-aminotransferase and proline dehydrogenase genes play a role in non-host disease resistance by regulating pyrroline-5-carboxylate metabolism-induced hypersensitive response (2012), Plant Cell Environ., 35, 1329-1343.
[Juncosa 2013] Juncosa, J.I.; Lee, H.; Silverman, R.B. Two continuous coupled assays for ornithine-delta-aminotransferase (2013), Anal. Biochem., 440, 145-149.
[Peng 2015] Peng, Y.; Cooper, S.K.; Li, Y.; Mei, J.M.; Qiu, S.; Borchert, G.L.; Donald, S.P.; Kung, H.F.; Phang, J.M. Ornithine-delta-aminotransferase inhibits neurogenesis during Xenopus embryonic development (2015), Invest. Ophthalmol. Vis. Sci., 56, 2486-2497.
[Hampel 2015] Hampel, A.; Huber, C.; Geffers, R.; Spona-Friedl, M.; Eisenreich, W.; Bange, F.C. Mycobacterium tuberculosis is a natural ornithine aminotransferase (rocD) mutant and depends on Rv2323c for growth on arginine (2015), PLoS ONE, 10, e0136914.
[Hao 2016] Hao, N.; Mu, J.; Hu, N.; Xu, S.; Shen, P.; Yan, M.; Li, Y.; Xu, L. Implication of ornithine acetyltransferase activity on L-ornithine production in Corynebacterium glutamicum (2016), Biotechnol. Appl. Biochem., 63, 15-21 .
[Astegno 2017] Astegno, A.; Maresi, E.; Bertoldi, M.; La Verde, V.; Paiardini, A.; Dominici, P. Unique substrate specificity of ornithine aminotransferase from Toxoplasma gondii (2017), Biochem. J., 474, 939-955 .
[Ginguay 2017] Ginguay, A.; Cynober, L.; Curis, E.; Nicolis, I. Ornithine aminotransferase, an important glutamate-metabolizing enzyme at the crossroads of multiple metabolic pathways (2017), Biology, 6, 18 .
[Anwar 2020] Anwar, A.; She, M.; Wang, K.; Ye, X. Cloning and molecular characterization of Triticum aestivum ornithine amino transferase (TaOAT) encoding genes (2020), BMC Plant Biol., 20, 187 .
[Montioli 2019] Montioli, R.; Paiardini, A.; Giardina, G.; Zanzoni, S.; Cutruzzola, F.; Cellini, B.; Borri Voltattorni, C. R180T variant of delta-ornithine aminotransferase associated with gyrate atrophy biochemical, computational, X-ray and NMR studies provide insight into its catalytic features (2019), FEBS J., 286, 2787-2798 .
[Zhu 2020] Zhu, W.; Doubleday, P.F.; Catlin, D.S.; Weerawarna, P.M.; Butrin, A.; Shen, S.; Wawrzak, Z.; Kelleher, N.L.; Liu, D.; Silverman, R.B. A remarkable difference that one fluorine atom confers on the mechanisms of inactivation of human ornithine aminotransferase by two cyclohexene analogues of gamma-aminobutyric Acid (2020), J. Am. Chem. Soc., 142, 4892-4903 .
[Liu 2019] Liu, Y.; Wu, L.; Li, K.; Liu, F.; Wang, L.; Zhang, D.; Zhou, J.; Ma, X.; Wang, S.; Yang, S. Ornithine aminotransferase promoted the proliferation and metastasis of non-small cell lung cancer via upregulation of miR-21 (2019), J. Cell. Physiol., 234, 12828-12838 .
[Montioli 2017] Montioli, R.; Zamparelli, C.; Borri Voltattorni, C.; Cellini, B. Oligomeric state and thermal stability of apo- and holo-human ornithine delta-aminotransferase (2017), Protein J., 36, 174-185 .